Anthocyanins as Key Phytochemicals Acting for the Prevention of Metabolic Diseases: An Overview
Anthocyanins as Key Phytochemicals Acting for the Prevention of Metabolic Diseases: An Overview. Madalina Nistor, et al. Molecules. 2022 Jul;27(13):4254. PMC9268666, F3

Illustration of the transportation routes of ANs post-biosynthesis, from the endoplasmic reticulum (ER) to the vacuoles. ANs travel from their synthesis location to the vacuole, for storage. The first two ways, micro- (1a) and macro-autophagy (1b), involve ER-derived vesicles, which facilitate the transit of anthocyanins to the tonoplast where they attach to the membrane through soluble N-ethylmaleimide-sensitive factor attachment protein receptors (SNARE) and release the ANs inside. The other transportation method is membrane transporter-mediated pathway (2) which involves several membrane proteins (MATE, ABC, and BTL-like transporters) that facilitate the transportation of ANs inside the vacuoles and their sequestration in vacuolar inclusions (AVIs). In this case, ANs are not transported in vesicles but are conjugated by GSTs (glutathione S-transferases) and form together the GSH (glutathione)—ANs conjugate, a stable and efficient form of transportation from ER to the tonoplast (original contribution).

Text mining of the figure suggests these Homo sapiens genes: WDTC1, ATP8A2, SLCO6A1, GSTK1, GSTA1, GSTA2, GSTA3, GSTA4, GSTA5, GSTM1, GSTM2, GSTM3, GSTM4, GSTM5, GSTO1, GSTO2, GSTP1, GSTT1, GSTT2, GSTZ1, GSTT2B, ABCB6, SNAR-E
